Pathway figure: Translational framework for PGCC research
Paper: Modelling the monstrosities: experimental and computational systems for studying polyploid giant cancer cells. Lakshmi Vineela Nalla, et al. Expert Rev Mol Med. 2026;28(NA). PMC12935478, F3

Caption: Translational framework for PGCC research. A stepwise pathway from defining PGCC biology and standardizing detection, through mechanistic and therapeutic validation in experimental models, to clinical correlation in multicentre cohorts, culminating in PGCC-guided patient stratification and targeted therapy development. Bidirectional arrows highlight the iterative nature of discovery and translation
